Benomyl degradation pathway (EAWAG Biocatalysis/Biodegradation Database)

This pathway was completed by Lynda Ellis and Michael Turnbull, University of Minnesota.
Benomyl, methyl N-[1-(butylcarbamoyl)benzimidazol-2-yl]carbamate, and its conversion product, carbendazim, methyl benzimidazol-2-yl carbamate, are systemic fungicides. Carbendazim is quite stable in soil and water, and is a suspected mutagen, carcinogen, and endrocrine disruptor. Thus studies on its biodegradation are of interest (Pandey et al., 2010).
Several Pseudomonas species can use benomyl as the sole carbon source for growth. The initial step in the degradation of benomyl is hydrolysis of the butylcarbamoyl side chain to form carbendazim (MBC). The N-butylcarbamate formed is hydrolyzed to n-butylamine. The carbendazim is hydrolyzed to 2-aminobenzimidazole (2-AB). Only small amounts of these compounds are formed; n-butylamine may be the carbon source for growth (Fuchs and DeVries, 1978).
Rhodococcus jialingiae djl-6-2 is capable of using carbendazim as the sole carbon and nitrogen source for growth. It also hydrolyzes it to 2-aminobenzimidazole, which is converted to 2-hydroxybenzimidazole. This last compound is postulated to be dioxygenated, either by a dioxygenase or two consecutive monoxygenase reactions, to 2,6,7-trihydroxybenzimidazole. Extradiol cleavage forms (2Z)-3-(4-formyl-2-hydroxy-1H-imidazol-5-yl)-2-hydroxyprop-2-enoate. Benzimidazole is also produced in a side reaction, possibly by deamination of carbendazim (Wang et al., 2010).
Pseudomonas sp. CBW is capable of using carbendazim as the sole source of carbon and energy for growth. It follows the above pathway through 2-hydroxybenzimidazole. It can metabolize 2-hydroxybenzimidazole and 1,2-diaminobenzene. It is postulated to cleave the heteroring of 2-hydroxybenzimidazole to produce 1,2-diaminobenzene, which might be converted to catechol (Fang et al., 2010).
Nocardioides sp. SG-4G is capable of using carbendazim, 2-aminobenzimidazole, and 2-hydroxybenzimidazole as sole carbon and energy sources for growth. The pathway followed is the same as for the above two organisms, through 2-hydroxybenzimidazole. This last compound is completely assimilated, but the exact pathway has not been determined (Pandey et al., 2010).
Benomyl
Pseudomonas spp.
|
|
| A | non-enzymatic | N-butylcarbamate v hydrolase
Carbendazim + N-Butylcarbamate ----------> n-Butylamine
Rhodococcus jialingiae djl-6-2
Pseudomonas sp. CBW
Nocardioides sp. SG-4G
|
| carbendazim | hydrolase
|
v
2-Aminobenzimidazole + Monomethyl carbonate | | | 2-aminobenzimidazole | deaminase | v C not Rhodococcus 2-Hydroxybenzimidazole ------>-----> [1,2-Diaminobenzene]
| |
| |
v B v D | | | | v v [2,6,7-Trihydroxybenzimidazole] [Catechol]
| |
| |
| catechol 2,3-dioxygenase |
| |
| v
v to the
(2Z)-3-(4-formyl-2-hydroxy-1H-imidazol-5-yl)- Nitrobenzene 2-hydroxyprop-2-enoate Pathway
Organisms known to start this pathway: Nocardioides sp. SG-4G; Pseudomonas sp. CBW; Pseudomonas spp.; Rhodococcus jialingiae djl-6-2.

Reactions in order from the starting compound:
1. no enzyme named: Benomyl + H2O => N-Butylcarbamate + Carbendazim; rule bt0068: N-substituted Urea derivative to Carbamate + primary Amine; reference: Fuchs A, de Vries FW. Antonie Van Leeuwenhoek (1978) 44(3-4): 283-92.
2. N-butylcarbamate hydrolase (EC 3.5.1.-): N-Butylcarbamate + H2O => n-Butylamine; rule bt0318: Carbamyl to Amine + Carbonate; reference: Fuchs A, de Vries FW. Antonie Van Leeuwenhoek (1978) 44(3-4): 283-92.
3. carbendazim hydrolase (EC 3.5.1.-): Carbendazim + H2O => 2-Aminobenzimidazole + Monomethyl carbonate; rule bt0318: Carbamyl to Amine + Carbonate; reference: Wang Z, Wang Y, Gong F, Zhang J, Hong Q, Li S. Chemosphere (2010) 81(5): 639-44.
4. 2-aminobenzimidazole deaminase (EC 3.5.4.-): 2-Aminobenzimidazole + H2O => 2-Hydroxybenzimidazole; reference: Wang Z, Wang Y, Gong F, Zhang J, Hong Q, Li S. Chemosphere (2010) 81(5): 639-44.
5. no enzyme named: 2-Hydroxybenzimidazole => 2,6,7-Trihydroxybenzimidazole; reference: Wang Z, Wang Y, Gong F, Zhang J, Hong Q, Li S. Chemosphere (2010) 81(5): 639-44.
6. no enzyme named: 2-Hydroxybenzimidazole => 1,2-Diaminobenzene; reference: Fang H, Wang Y, Gao C, Yan H, Dong B, Yu Y. Biodegradation (2010) 21(6): 939-46.
7. catechol 2,3-dioxygenase (EC 1.13.11.2): 2,6,7-Trihydroxybenzimidazole + O2 => (2Z)-3-(4-Formyl-2-hydroxy-1H-imidazol-5-yl)-2-hydroxyprop-2-enoate + H+; rule bt0008: vic-Dihydroxybenzenoid to extradiol ring cleavage; reference: Wang Z, Wang Y, Gong F, Zhang J, Hong Q, Li S. Chemosphere (2010) 81(5): 639-44.
8. no enzyme named: 1,2-Diaminobenzene => Catechol; reference: Fang H, Wang Y, Gao C, Yan H, Dong B, Yu Y. Biodegradation (2010) 21(6): 939-46.